Caption: The newly discovered functions of RECS1 in the regulation of lysosomal calcium and cell death.(A) Lysosomes are membrane-enclosed cytosolic organelles, functioning as the main intracellular catabolic compartment. In the lysosomal lumen, biomolecules are degraded by hydrolase enzymes that function at very acidic pH (~4.5). Under stress conditions, LMP leads to the cytosolic translocation of lysosomal enzymes causing cell death. Lysosomes are also intracellular calcium reservoirs. Lysosomal calcium signaling is mediated by at least three different families of calcium channels and is essential for many processes, including lysosomal fusion with different organelles and the induction of the autophagic pathway. (B) RECS1 overexpression or starvation results in decreased lysosomal pH and increased intraluminal calcium concentration, leading to imbalances in lysosomal calcium homeostasis. Abnormal calcium signaling is involved in the etiology of many diseases, including lysosomal storage disorders, neurodegenerative diseases and cancer. RECS1 overexpression sensitizes cells to various chemotherapeutic drugs, including the lysosomotropic agents CQ and HCQ. The treatment of RECS1 overexpressing cells with these drugs correlates with BAX translocation to the lysosomal membrane and LMP, leading to lysosomal-dependent cell death. Lysosomal membrane damage also results in autophagy inhibition, which under certain conditions, can lead to cell death. BAX: Bcl-2-associated X protein; CQ: chloroquine; HCQ: hydroxychloroquine; LMP: lysosomal membrane permeabilization; P2X4: trimeric Ca2+ two-transmembrane channel; RECS1: responsive to centrifugal force and shear stress 1; TPC: two-pore channel; TRPML1: transient receptor potential channels of the mucolipin family 1.
Paper: Proapoptotic RECS1: a requisite gateway to lysosomal dysfunction and death. Philippe Pihán, et al. Neural Regen Res. 2022 Dec;17(12):2695-2696. PMC9165380, F1
Pathway figure: Proapoptotic RECS1: a requisite gateway to lysosomal dysfunction and death
